# acetyl-CoA hydrolase
EC 3.1.2.1
Class: Hydrolases > Acting on ester bonds > Thioester hydrolases
Systematic name: acetyl-CoA hydrolase
Also called: acetyl-CoA deacylase; acetyl-CoA acylase; acetyl coenzyme A hydrolase; acetyl coenzyme A deacylase; acetyl coenzyme A acylase; acetyl-CoA thiol esterase

Reaction:
- acetyl-CoA + H2O = CoA + acetate

Reactions in KEGG:
- Acetyl-CoA + H2O <=> CoA + Acetate (R00227)

Substrates:
- acetyl-CoA; H2O

Products:
- CoA; acetate

Pathways:
- Pyruvate metabolism (map00620)
- Metabolic pathways (map01100)

Orthologs:
- acetyl-CoA hydrolase (ACH1, K01067): human ACOT12; budding yeast ACH1

History:
- EC 3.1.2.1 created 1961

References:
- GERGELY J et al. Succinyl and acetyl coenzyme a deacylases. J Biol Chem 198:324-34 (1952) PMID:12999747
